Pathway figure: Diagram showing Na-K-ATPase control of cell function by ouabain via its ion transport and signaling functions
Paper: Novel role of ouabain as a cystogenic factor in autosomal dominant polycystic kidney disease. Gustavo Blanco, et al. Am J Physiol Renal Physiol. 2013 Sep 15;305(6):F797-F812. PMC3761286, F1
Text mining of the figure suggests these Homo sapiens genes: EGFR, SRC, CA1, GRB2

Caption: Diagram showing Na-K-ATPase control of cell function by ouabain via its ion transport and signaling functions. A: by inhibiting the Na-K-ATPase pumping mode, ouabain can directly modify intracellular Na+ levels and secondarily cytosolic Ca2+ via the Na/Ca exchanger (NCX). This represents the well-described mechanism of action of the cardiotonic steroids that lead to cardiac- and smooth muscle-enhanced contraction. B: by acting through a subpopulation of Na-K-ATPase in caveolae, ouabain activates the Na-K-ATPase signaling pathway, which involves a series of intracellular intermediates that ultimately modulate gene expression and cause a variety of cell type-specific effects, such as those listed in the figure. O, ouabain, (α and β) subunits of the Na-K-ATPase. See the text for additional definitions.
